Pathway: pyridoxal 5'-phosphate salvage
Organism: Pseudomonas aeruginosa (strain ATCC 15692 / DSM 22644 / CIP 104116 / JCM 14847 / LMG 12228 / 1C / PRS 101 / PAO1)

Class: Cofactor metabolism

Sub-pathway: pyridoxal 5'-phosphate from pyridoxal
Step 1 of 1: Pyridoxal kinase PdxY, gene pdxY (PA5516), UniProt Q9HT57, EC 2.7.1.35
  pyridoxal + ATP = pyridoxal 5'-phosphate + ADP + H(+) [RHEA:10224]
  Cofactors: Mg(2+)
  Evidence for the pathway: by sequence model

Sub-pathway: pyridoxal 5'-phosphate from pyridoxamine 5'-phosphate
Step 1 of 1: Pyridoxine/pyridoxamine 5'-phosphate oxidase, gene pdxH (PA1049), UniProt Q9I4S5, EC 1.4.3.5
  pyridoxamine 5'-phosphate + O2 + H2O = pyridoxal 5'-phosphate + H2O2 + NH4(+) [RHEA:15817]
  pyridoxine 5'-phosphate + O2 = pyridoxal 5'-phosphate + H2O2 [RHEA:15149]
  Cofactors: FMN
  Function: Catalyzes the oxidation of either pyridoxine 5'-phosphate (PNP) or pyridoxamine 5'-phosphate (PMP) into pyridoxal 5'-phosphate (PLP).
  Evidence for the pathway: by sequence model

Sub-pathway: pyridoxal 5'-phosphate from pyridoxine 5'-phosphate
Step 1 of 1: Pyridoxine/pyridoxamine 5'-phosphate oxidase, gene pdxH (PA1049), UniProt Q9I4S5, EC 1.4.3.5
  pyridoxamine 5'-phosphate + O2 + H2O = pyridoxal 5'-phosphate + H2O2 + NH4(+) [RHEA:15817]
  pyridoxine 5'-phosphate + O2 = pyridoxal 5'-phosphate + H2O2 [RHEA:15149]
  Cofactors: FMN
  Function: Catalyzes the oxidation of either pyridoxine 5'-phosphate (PNP) or pyridoxamine 5'-phosphate (PMP) into pyridoxal 5'-phosphate (PLP).
  Evidence for the pathway: by sequence model
